Ift80 mouse PMID:30683845
Organism: Mus musculus
Type: Gene Ontology causal activity model

Activities:
1. activity of Ift80 [PMID 30683845]
   is causally upstream of or within stem cell differentiation [PMID 30683845]

2. activity of Ift80 [PMID 30683845]
   is causally upstream of or within stem cell proliferation [PMID 30683845]

3. activity of Ift80 [PMID 30683845]
   is causally upstream of or within fibroblast growth factor receptor signaling pathway [PMID 30683845]

4. activity of Ift80 [PMID 30683845]
   is causally upstream of or within phosphatidylinositol 3-kinase/protein kinase B signal transduction [PMID 30683845]

5. activity of Ift80 [PMID 30683845]
   is causally upstream of or within odontoblast differentiation [PMID 30683845]

6. activity of Ift80 [PMID 30683845]
   is causally upstream of or within tooth eruption [PMID 30683845]

7. activity of Ift80 [PMID 30683845]
   is causally upstream of or within odontogenesis [PMID 30683845]

8. activity of Ift80 [PMID 30683845]
   is causally upstream of or within establishment or maintenance of cell polarity [PMID 30683845]

9. activity of Ift80 [PMID 30683845]
   occurs in: dental pulp [PMID 30683845]

10. activity of Ift80 [PMID 30683845]
   is causally upstream of or within smoothened signaling pathway [PMID 30683845]

11. activity of Ift80 [PMID 30683845]
   occurs in: stem cell [PMID 30683845]

Gene products: Ift80